Organism: Buchnera aphidicola subsp. Uroleucon solidaginis

Sub-pathway: L-leucine from 3-methyl-2-oxobutanoate
Step 2 of 4: 3-isopropylmalate dehydratase large subunit, gene leuC, UniProt Q9EVI3, EC 4.2.1.33
  (2R,3S)-3-isopropylmalate = (2S)-2-isopropylmalate [RHEA:32287]
  Cofactors: [4Fe-4S] cluster
  Evidence for the pathway: by sequence model
Step 3 of 4: 3-isopropylmalate dehydrogenase, gene leuB, UniProt Q9EVI4, EC 1.1.1.85
  (2R,3S)-3-isopropylmalate + NAD(+) = 4-methyl-2-oxopentanoate + CO2 + NADH [RHEA:32271]
  Cofactors: Mg(2+), Mn(2+)
  Location: Cytoplasm
  Evidence for the pathway: by sequence model

Pathway: L-leucine biosynthesis (amino-acid biosynthesis) in Buchnera aphidicola subsp. Uroleucon solidaginis.
